MNXR154153: reaction in the MetaNetX namespace

Reaction: 2-amino-4-oxopentanoate (MNXM1092483) + CoA (MNXM727276) = acetyl-CoA (MNXM1104266) + D-alanine (MNXM1105731)
Not balanced or not checked.

The same reaction in each source database:
- BiGG A24T: Acetyl-CoA + D-Alanine = Coenzyme A + 2-amino-4-oxopentanoate
